One subsystem of OptFlux repository model iRR1083, a genome-scale metabolic model of Salmonella enterica subsp. enterica serovar Typhimurium str. LT2: 4 reactions and 7 genes.

1. glutaminase, EC 3.5.1.2
   L Glutamine + H2O => L Glutamate + Ammonium  (cytosol)
   Genes: (pabA and pabB) or yneH

2. glutamate dehydrogenase NADP, EC 1.4.1.4
   L Glutamate + H2O + NADP+ <=> 2 Oxoglutarate + H + Nicotinamide adenine dinucleotide phosphate reduced + Ammonium  (cytosol)
   Genes: gdhA

3. glutamate synthase NADPH, EC 1.4.1.13
   2 Oxoglutarate + L Glutamine + H + Nicotinamide adenine dinucleotide phosphate reduced => 2 L Glutamate + NADP+  (cytosol)
   Genes: gltB and gltD

4. Glutamyl tRNA synthetase, EC 6.1.1.17
   ATP + L Glutamate + tRNA Glu HOX => AMP + L Glutamyl tRNA Glu + Diphosphate  (cytosol)
   Genes: gltX

Genes: gdhA, pabA, pabB, yneH, gltB, gltD, gltX

Subsystem: Glutamate Metabolism